Organism: Pediococcus pentosaceus ATCC 25745
Source: RegPrecise 3
Regulator type: Transcription factor
Regulation mode: repressor
Size: 3 genes in 1 operons
Method: comparative genomics reconstruction; positions are relative to the first gene's start codon

Regulated operons:
Operon rbsK-rbsD-rbsU
  Sites: CTATTAAAACGTTTTCATAA at -67 (score 5.6); TTCATAAAACGTTTTAAACA at -54 (score 5.3)
  rbsK (PEPE_1699): Ribokinase (EC 2.7.1.15)
  rbsD (PEPE_1698): D-ribose pyranase (D-ribose mutarotase) (EC 5.5.1.n1)
  rbsU (PEPE_1697): Putative ribose uptake protein RbsU, GRP transporter family (TC 2.A.7.5)

Regulon: RbsR regulon
Biological process: Ribose utilization
Effector: Ribose
Regulator family: LacI
Regulator locus tag: PEPE_1700
Regulog: RbsR - Lactobacillaceae
